Organism: Pseudomonas aeruginosa PAO1
Location: Cytoplasmic Membrane
General function: response to antibiotic, response to antibiotic, transmembrane transport, response to antibiotic, response to antibiotic, response to drug
Specific function: drug transmembrane transporter activity, drug transmembrane transporter activity

Protein: Resistance-Nodulation-Cell Division (RND) multidrug efflux membrane fusion protein MexX precursor RND multidrug efflux membrane fusion protein precursor (mexX, PA2019); also called amrA; mexG